EC 3.2.1.26: beta-fructofuranosidase (BRENDA) (part 9 of 22)
Reaction: raffinose + H2O = beta-D-fructofuranose + 6-O alpha-D-galactopyranosyl-alpha-D-glucopyranose

KM (continued):
- 4.8 mM for sucrose (pH and temperature not specified in the publication); Aspergillus nidulans [Nadeem 2015]
- 4.89 mM for sucrose; Trametes sanguinea [Quiroga 1995]
- 4.89 mM for sucrose (pH and temperature not specified in the publication); Trametes sanguinea [Nadeem 2015]
- 4.9 mM for sucrose (in 0.2M sodium acetate buffer (pH 5.6), at 50°C); Schwanniomyces occidentalis [Alvaro-Benito 2007]
- 4.97 mM for sucrose (pH 5.0, recombinant isozyme lbbetafruct3); Ipomoea batatas [Wang 2005]
- 41 mM for sucrose (pH 5.0, 35°C, invertase INVA expressed in Pichia pastoris under the control of the strong AOX1 promoter); Zymomonas mobilis [Perez de los Santos 2016]
- 41.2 mM for sucrose (free enzyme); Saccharomyces cerevisiae [Arruda 1999]
- 42 mM for sucrose (pH 7.0, 30°C); Zymomonas mobilis [Ait-Abdelkader 2000]
- 434.42 mM for stachyose (40°C, pH 4.5); Mangifera indica [Li 2017b]
- 44 mM for inulin (mutant S281I, pH 5.0); Schwanniomyces occidentalis [Alvaro-Benito 2010]
- 45 mM for sucrose (pH 5.5); Saccharum officinarum [Batta 1991]
- 46.1 mM for raffinose; Kluyveromyces marxianus [Workman 1983]
- 46.5 mM for sucrose (enzyme immobilized on polyurethane rigid adhesive foam, pH 5.0, 50°C); Saccharomyces cerevisiae [Cadena 2011]
- 47 mM for inulin (mutant Q228V, pH 5.0); Schwanniomyces occidentalis [Alvaro-Benito 2010]
- 470 mM for sucrose (pH and temperature not specified in the publication); Aureobasidium sp. [Nadeem 2015]
- 49 mM for 1-kestose (pH 5.0, 37°C); Lacticaseibacillus paracasei [Martel 2010]
- 5 mM for sucrose (enzyme forms INV1 and INV3); Arabidopsis thaliana [Tang 1996]
- 5 mM for sucrose (mutant Q176S, pH 5.0); Schwanniomyces occidentalis [Alvaro-Benito 2010]
- 5.3 mM for sucrose; Tropaeolum majus [Isla 1988]
- 5.4 mM for sucrose; Raphanus sativus [Faye 1981]
- 5.8 mM for sucrose (pH 5.6, 28°C, wild-type); Allium cepa [Altenbach 2009]
- 5.89 mM for sucrose (beta-FFase L, pH 3.6); Solanum lycopersicum [Nakagawa 1971]
- 50 mM for sucrose (pH 5.5, 40°C, deglycosylated invertase INVB); Zymomonas mobilis [Perez de los Santos 2016]
- 50 mM for sucrose (pH 5.5, 40°C, invertase INVB expressed in Pichia pastoris under the control of the strong AOX1 promoter); Zymomonas mobilis [Perez de los Santos 2016]
- 5000 mM for sucrose (mutant W19Y/N21S, pH 4.8, 50°C); Saccharomyces cerevisiae [Lafraya 2011]
- 51 mM for sucrose (pH 5.5, 30°C, free chimeric fusion enzyme INVA-CBD); Zymomonas mobilis [Vallejo-Becerra 2008]
- 53.68 mM for sucrose (pH 5.0, 37°C, wild-type enzyme); Bambusa oldhamii [Chen 2009]
- 55.98 mM for raffinose (40°C, pH 4.5); Mangifera indica [Li 2017b]
- 57 mM for sucrose; Corynebacterium murisepticum [Nadkarni 1993]
- 575 mM for inulin (mutant Q176S, pH 5.0); Schwanniomyces occidentalis [Alvaro-Benito 2010]
- 6.2 mM for sucrose (55°C, pH 4.6, invertase 2); Aspergillus terreus [de Almeida 2018a, de Almeida 2018b]
- 6.2 mM for sucrose (enzyme form F-1); Aspergillus fumigatus [De Rezende 1999]
- 6.4 mM for sucrose (invertase II); Lilium longiflorum [Miller 1994]
- 6.4 mM for sucrose (wild-type, pH 5.0); Schwanniomyces occidentalis [Alvaro-Benito 2010]
- 6.6 mM for sucrose (invertase III); Lilium longiflorum [Miller 1994]
- 6.6 mM for sucrose (pH 6.0, 37°C); Limosilactobacillus reuteri [Lincoln 2017]
- 6.66 mM for sucrose; Limosilactobacillus reuteri [Cuezzo de Gines 2000]
- 6.7 mM for sucrose (invertase II); Avena sativa [Pressey 1980]
- 6.9 mM for sucrose (enzyme adsorbed on CM-cellulose); Solanum lycopersicum [Nakagawa 1975]
- 60 mM for inulin (mutant N142Y, pH 5.0); Schwanniomyces occidentalis [Alvaro-Benito 2010]
- 60 mM for sucrose (pH and temperature not specified in the publication); Saccharomyces cerevisiae [Nadeem 2015]
- 61.2 mM for sucrose (free enzyme, pH 5.0, 50°C); Saccharomyces cerevisiae [Cadena 2011]
- 64 mM for sucrose; Thermotoga maritima [Liebl 1998]
- 67 mM for sucrose (pH 6.0); Saccharum officinarum [Batta 1991]
- 7 mM for inulin (mutant N254A, pH 5.0); Schwanniomyces occidentalis [Alvaro-Benito 2010]
- 7 mM for sucrose (mutant Q176E, pH 5.0); Schwanniomyces occidentalis [Alvaro-Benito 2010]
- 7 mM for sucrose (mutant Y462A, pH 5.0); Schwanniomyces occidentalis [Alvaro-Benito 2010]
- 7.2 mM for sucrose (invertase entrapped into calcium alginate beads); Saccharomyces cerevisiae [Arruda 1999]
- 7.37 mM for raffinose (in sodium acetate buffer, 100 mM, pH 4.5, at 60°C); Aspergillus ochraceus [Guimaraes 2007]
- 7.43 mM for sucrose (immobilized enzyme, pH 6.0, 45°C); Saccharomyces cerevisiae [Raj 2011]
- 7.6 mM for raffinose (enzyme form F-1); Aspergillus fumigatus [De Rezende 1999]
- 7.69 mM for sucrose (beta-FFase E, pH 3.6); Solanum lycopersicum [Nakagawa 1971]
- 70.4 mM for sucrose (covalently bound enzyme, pH 5.0, 30°C); Saccharomyces cerevisiae [Sanjay 2005]
- 700 mM for 1-kestose (in 50 mM sodium acetate buffer (pH 5.0), at 30°C); Aureobasidium pullulans [Yoshikawa 2007]
- 78 mM for sucrose (immobilized enzyme, 290 mM sucrose, room temperature, 50 mM sodium acetate buffer, pH 5); Zymomonas mobilis [Chaouachi 2008]
- 78.6 mM for sucrose (pH 5.0, 60°C); Wickerhamomyces anomalus [Yuivar 2017]
- 8 mM for nystose (mutant N142Y, pH 5.0); Schwanniomyces occidentalis [Alvaro-Benito 2010]
- 8 mM for nystose (mutant N254A, pH 5.0); Schwanniomyces occidentalis [Alvaro-Benito 2010]
- 8 mM for nystose (mutant Y462A, pH 5.0); Schwanniomyces occidentalis [Alvaro-Benito 2010]
- 8 mM for sucrose (mutant N254A, pH 5.0); Schwanniomyces occidentalis [Alvaro-Benito 2010]
- 8.1 mM for nystose (mutant Q176E, pH 5.0); Schwanniomyces occidentalis [Alvaro-Benito 2010]
- 8.1 mM for sucrose (invertase I); Hordeum vulgare [Obenland 1993]
- 8.7 mM for sucrose; Ricinus communis [Prado 1985]
- 8.8 mM for sucrose (pH 5.6, 28°C, W440Y); Allium cepa [Altenbach 2009]
- 8.9 mM for sucrose (pH 7.7, 30°C, invertase InvB, wild-type enzyme); Nostoc sp. PCC 7120 = FACHB-418 [Xie 2018]
- 83 mM for sucrose (pH 5.0, 35°C, deglycosylated invertase INVA); Zymomonas mobilis [Perez de los Santos 2016]
- 86 mM for sucrose (pH and temperature not specified in the publication); Zymomonas mobilis [Nadeem 2015]
- 87 mM for sucrose (pH 4.0); Saccharum officinarum [Batta 1991]
- 89.3 mM for sucrose (pH 7.9, 30°C, invertase InvA, mutant enzyme R429A); Nostoc sp. PCC 7120 = FACHB-418 [Xie 2018]
- 9 mM for inulin (mutant Y462A, pH 5.0); Schwanniomyces occidentalis [Alvaro-Benito 2010]
- 9 mM for nystose (mutant Q228V, pH 5.0); Schwanniomyces occidentalis [Alvaro-Benito 2010]
- 9 mM for sucrose (mutant Q435A, pH 5.0); Schwanniomyces occidentalis [Alvaro-Benito 2010]
- 9.1 mM for sucrose (free enzyme, pH 5.0, 30°C); Saccharomyces cerevisiae [Sanjay 2005]
- 9.3 mM for raffinose; Trametes sanguinea [Quiroga 1995]
- 9.8 mM for sucrose (55°C, pH 4.6, invertase 1); Aspergillus terreus [de Almeida 2018a, de Almeida 2018b]
- 9.85 mM for sucrose (pH 7.5, 37°C, mutant enzyme E234A); Bombyx mori [Guo 2018]
- 90 mM for sucrose; Pseudomonas fluorescens [Bugbee 1984]
- 93 mM for sucrose (40°C, pH 5.0, without ultrasound); Saccharomyces cerevisiae [Soares 2019]
- 94 mM for sucrose (40°C, pH 5.0, with ultrasound); Saccharomyces cerevisiae [Soares 2019]
- 98 mM for sucrose (free enzyme, 290 mM sucrose, room temperature, 50 mM sodium acetate buffer, pH 5.5); Zymomonas mobilis [Chaouachi 2008]
- 98 mM for sucrose (pH 5.5, 40°C, native invertase INVB); Zymomonas mobilis [Perez de los Santos 2016]
- for sucrose (0.23 mg/ml, pH and temperature not specified in the publication); Aspergillus flavus [Nadeem 2015]

kcat:
- 0.32 s-1 for sucrose (pH 7.5, 37°C, mutant enzyme E234A); Bombyx mori [Guo 2018]
- 0.38 s-1 for sucrose (pH 7.5, 37°C, mutant enzyme D63A); Bombyx mori [Guo 2018]
- 1.5 s-1 for 1-kestose (alpha-D-glucopyranosyl-(1,2)-beta-D-fructofuranosyl-(1,2)-beta-D-fructofuranose); Phaffia rhodozyma [Linde 2009]
- 10 s-1 for inulin (mutant Q435A, pH 5.0); Schwanniomyces occidentalis [Alvaro-Benito 2010]
- 10.9 s-1 for raffinose (in 0.2M sodium acetate buffer (pH 5.6), at 50°C); Schwanniomyces occidentalis [Alvaro-Benito 2007]
- 100 s-1 for sucrose; Azotobacter chroococcum [De la Vega 1991]
- 10396 s-1 for sucrose (pH 5.5, 40°C, invertase INVB expressed in Pichia pastoris under the control of the strong AOX1 promoter); Zymomonas mobilis [Perez de los Santos 2016]
- 1055 s-1 for sucrose (40% glycerol, 55°C, pH 9); Cyberlindnera jadinii [Gangadhara 2008]
- 106 s-1 for inulin (pH 5.0, 37°C); Lacticaseibacillus paracasei [Martel 2010]
- 106 s-1 for sucrose (wild-type, pH 5.0); Schwanniomyces occidentalis [Alvaro-Benito 2010]
- 107 s-1 for 1-kestose (pH 5.7, 37°C); Bifidobacterium adolescentis [Omori 2010]
- 1078 s-1 for sucrose (40% glycerol, pre-incubation at 80°C for 20 min, 55°C, pH 4.5); Cyberlindnera jadinii [Gangadhara 2008]
- 114 s-1 for sucrose (37°C, pH 7.5); Leishmania major [Belaz 2015]
- 118 s-1 for raffinose (37°C, pH 7.5); Leishmania major [Belaz 2015]
- 119.4 s-1 for sucrose (30°C, pH 5.0); Elsholtzia haichowensis [Liu 2015]
- 12 s-1 for inulin (mutant N254A, pH 5.0); Schwanniomyces occidentalis [Alvaro-Benito 2010]
- 12000 s-1 for sucrose (free enzyme, 290 mM sucrose, room temperature, 50 mM sodium acetate buffer, pH 5.5); Zymomonas mobilis [Chaouachi 2008]
- 12000 s-1 for sucrose (pH 5.5, 40°C, native invertase INVB); Zymomonas mobilis [Perez de los Santos 2016]
- 12149 s-1 for sucrose (pH 5.0, 35°C, invertase INVA expressed in Pichia pastoris under the control of the strong AOX1 promoter); Zymomonas mobilis [Perez de los Santos 2016]
- 1232 s-1 for sucrose (40% xylitol, pre-incubation at 80°C for 20 min, 55°C, pH 4.5); Cyberlindnera jadinii [Gangadhara 2008]
- 1243 s-1 for sucrose (pH 5.0, 37°C, mutant enzyme C317A); Bambusa oldhamii [Chen 2009]
- 125 s-1 for sucrose (pH 7.0, 30°C); Zymomonas mobilis [Ait-Abdelkader 2000]
- 127 s-1 for sucrose (pH 7.0, 37°C); Arthrobacter globiformis [Win 2004]
- 134 s-1 for sucrose (mutant Q176S, pH 5.0); Schwanniomyces occidentalis [Alvaro-Benito 2010]
- 1384 s-1 for sucrose (at pH 4.5 and 50°C); Solanum lycopersicum [Tauzin 2014]
- 140 s-1 for raffinose; Thermotoga maritima [Liebl 1998]
- 142.7 s-1 for neokestose (pH 5.7, 37°C); Bifidobacterium adolescentis [Omori 2010]
- 1448 s-1 for sucrose (at pH 4.5 and 45°C); uncultured bacterium [Du 2013]
- 152.8 s-1 for nystose (pH 5.7, 37°C); Bifidobacterium adolescentis [Omori 2010]
- 154 s-1 for sucrose (native invertase, pre-incubation at 80°C for 20 min, 55°C, pH 4.5); Cyberlindnera jadinii [Gangadhara 2008]
- 1541 s-1 for sucrose (native invertase, 55°C, pH 4.5); Cyberlindnera jadinii [Gangadhara 2008]
- 16 s-1 for raffinose (pH 5.0, 37°C); Lacticaseibacillus paracasei [Martel 2010]
- 163.8 s-1 for sucrose (pH 7.7, 30°C, invertase InvB, wild-type enzyme); Nostoc sp. PCC 7120 = FACHB-418 [Xie 2018]
- 1710 s-1 for inulin (mutant Q176S, pH 5.0); Schwanniomyces occidentalis [Alvaro-Benito 2010]
- 18.9 s-1 for sucrose (pH 7.9, 30°C, invertase InvA, mutant enzyme R429N); Nostoc sp. PCC 7120 = FACHB-418 [Xie 2018]
- 1891 s-1 for sucrose (15% sorbitol, 55°C, pH 4.5); Cyberlindnera jadinii [Gangadhara 2008]
- 2 s-1 for inulin (mutant S281I, pH 5.0); Schwanniomyces occidentalis [Alvaro-Benito 2010]
- 2 s-1 for nystose (mutant Q228V, pH 5.0); Schwanniomyces occidentalis [Alvaro-Benito 2010]
- 2.43 s-1 for sucrose (pH 7.5, 37°C, wild-type enzyme); Bombyx mori [Guo 2018]
- 20 s-1 for sucrose (mutant S281I, pH 5.0); Schwanniomyces occidentalis [Alvaro-Benito 2010]
- 21 s-1 for sucrose (pH 5.0, 50°C); Saccharum officinarum [Hussain 2009]
- 2148 s-1 for sucrose (30% glycerol, 55°C, pH 4.5); Cyberlindnera jadinii [Gangadhara 2008]
- 22 s-1 for nystose (mutant Y462A, pH 5.0); Schwanniomyces occidentalis [Alvaro-Benito 2010]
- 230 s-1 for nystose (mutant Q176S, pH 5.0); Schwanniomyces occidentalis [Alvaro-Benito 2010]
- 2342 s-1 for sucrose (pH 5.0, 37°C, mutant enzyme W159F); Bambusa oldhamii [Chen 2009]
- 2428 s-1 for sucrose (25% xylitol, 55°C, pH 4.5); Cyberlindnera jadinii [Gangadhara 2008]
- 25 s-1 for inulin (wild-type, pH 5.0); Schwanniomyces occidentalis [Alvaro-Benito 2010]
- 26.3 s-1 for 1-kestose (in 0.2M sodium acetate buffer (pH 5.6), at 50°C); Schwanniomyces occidentalis [Alvaro-Benito 2007]
- 2600 s-1 for sucrose; Thermotoga maritima [Liebl 1998]
- 262 s-1 for sucrose (mutant N142Y, pH 5.0); Schwanniomyces occidentalis [Alvaro-Benito 2010]
- 29.1 s-1 for sucrose (pH 7.9, 30°C, invertase InvA, mutant enzyme R429A); Nostoc sp. PCC 7120 = FACHB-418 [Xie 2018]
- 3 s-1 for inulin (mutant Q228V, pH 5.0); Schwanniomyces occidentalis [Alvaro-Benito 2010]
- 33 s-1 for sucrose (mutant Q228V, pH 5.0); Schwanniomyces occidentalis [Alvaro-Benito 2010]
- 3300 s-1 for sucrose (mutant W19Y/N21S, pH 4.8, 50°C); Saccharomyces cerevisiae [Lafraya 2011]
- 338.4 s-1 for sucrose (pH 5.0, 37°C, mutant enzyme E316Q); Bambusa oldhamii [Chen 2009]
- 3430 s-1 for sucrose (wild-type, pH 4.8, 50°C); Saccharomyces cerevisiae [Lafraya 2011]
- 360 s-1 for sucrose (mutant N24S, pH 4.8, 50°C); Saccharomyces cerevisiae [Lafraya 2011]
- 39 s-1 for inulin (mutant Q176E, pH 5.0); Schwanniomyces occidentalis [Alvaro-Benito 2010]
- 4.2 s-1 for inulin (37°C, pH 7.5); Leishmania major [Belaz 2015]
- 4000 s-1 for sucrose (mutant N21S, pH 4.8, 50°C); Saccharomyces cerevisiae [Lafraya 2011]
- 409 s-1 for stachyose (37°C, pH 7.5); Leishmania major [Belaz 2015]
- 429.24 s-1 for sucrose (30°C, pH 5.0); Elsholtzia haichowensis [Xu 2015]
- 43 s-1 for sucrose (mutant Y462A, pH 5.0); Schwanniomyces occidentalis [Alvaro-Benito 2010]
- 450.9 s-1 for sucrose (30°C, pH 5.0); Elsholtzia haichowensis [Xu 2015]
- 5 s-1 for inulin (mutant Y462A, pH 5.0); Schwanniomyces occidentalis [Alvaro-Benito 2010]
- 5.3 s-1 for sucrose (pH 7.7, 30°C, invertase InvB, mutant enzyme R430N); Nostoc sp. PCC 7120 = FACHB-418 [Xie 2018]
- 5.68 s-1 for sucrose (pH and temperature not specified in the publication); Phaffia rhodozyma [Nadeem 2015]
- 5.7 s-1 for sucrose (alpha-D-glucopyranosyl-(1,2)-beta-D-fructofuranose); Phaffia rhodozyma [Linde 2009]
- 50000 s-1 for sucrose (immobilized enzyme, 290 mM sucrose, room temperature, 50 mM sodium acetate buffer, pH 5); Zymomonas mobilis [Chaouachi 2008]
- 501.7 s-1 for sucrose (pH 5.0, 37°C, wild-type enzyme); Bambusa oldhamii [Chen 2009]
- 56.92 s-1 for sucrose (pH 5.0, 35°C, native invertase INVA); Zymomonas mobilis [Perez de los Santos 2016]
- 57.86 s-1 for sucrose (pH 5.0, 37°C, mutant enzyme W159L); Bambusa oldhamii [Chen 2009]
- 590 s-1 for inulin; Thermotoga maritima [Liebl 1998]
- 6 s-1 for nystose (mutant S281I, pH 5.0); Schwanniomyces occidentalis [Alvaro-Benito 2010]
- 6.9 s-1 for nystose (in 0.2M sodium acetate buffer (pH 5.6), at 50°C); Schwanniomyces occidentalis [Alvaro-Benito 2007]
- 60 s-1 for nystose (mutant N254A, pH 5.0); Schwanniomyces occidentalis [Alvaro-Benito 2010]
- 64 s-1 for 1-kestose (pH 5.0, 37°C); Lacticaseibacillus paracasei [Martel 2010]
- 68 s-1 for inulin (mutant N142Y, pH 5.0); Schwanniomyces occidentalis [Alvaro-Benito 2010]
- 690.8 s-1 for sucrose (40% sorbitol, pre-incubation at 80°C for 20 min, 55°C, pH 4.5); Cyberlindnera jadinii [Gangadhara 2008]
- 73.7 s-1 for sucrose (pH 7.9, 30°C, invertase InvA, wild-type enzyme); Nostoc sp. PCC 7120 = FACHB-418 [Xie 2018]
- 7300000 s-1 for sucrose (85°C, pH 6.0); Thermotoga neapolitana [Dipasquale 2009]
- 737.5 s-1 for sucrose (40% xylitol, 55°C, pH 9); Cyberlindnera jadinii [Gangadhara 2008]
- 75.4 s-1 for fructosylnystose (pH 5.7, 37°C); Bifidobacterium adolescentis [Omori 2010]
- 76 s-1 for nystose (mutant Q435A, pH 5.0); Schwanniomyces occidentalis [Alvaro-Benito 2010]
- 77.4 s-1 for inulin (pH 5.7, 37°C); Bifidobacterium adolescentis [Omori 2010]
- 79.4 s-1 for sucrose (pH 5.7, 37°C); Bifidobacterium adolescentis [Omori 2010]
- 80.5 s-1 for sucrose (in 0.2M sodium acetate buffer (pH 5.6), at 50°C); Schwanniomyces occidentalis [Alvaro-Benito 2007]
- 8210 s-1 for sucrose (pH 5.5, 40°C, deglycosylated invertase INVB); Zymomonas mobilis [Perez de los Santos 2016]
- 84 s-1 for sucrose (pH 5.0, 37°C); Lacticaseibacillus paracasei [Martel 2010]
- 84 s-1 for sucrose (wild-type, pH 5.0); Schwanniomyces occidentalis [Alvaro-Benito 2010]
- 85 s-1 for sucrose (mutant N254A, pH 5.0); Schwanniomyces occidentalis [Alvaro-Benito 2010]
- 87 s-1 for nystose (mutant N142Y, pH 5.0); Schwanniomyces occidentalis [Alvaro-Benito 2010]
- 88 s-1 for sucrose (mutant Q176E, pH 5.0); Schwanniomyces occidentalis [Alvaro-Benito 2010]
- 8831 s-1 for sucrose (pH 5.0, 35°C, deglycosylated invertase INVA); Zymomonas mobilis [Perez de los Santos 2016]
- 89 s-1 for levan (pH 5.0, 37°C); Lacticaseibacillus paracasei [Martel 2010]
- 92 s-1 for nystose (mutant Q176E, pH 5.0); Schwanniomyces occidentalis [Alvaro-Benito 2010]
- 93.3 s-1 for sucrose (native invertase, 55°C, pH 9); Cyberlindnera jadinii [Gangadhara 2008]
- 95 s-1 for nystose (pH 5.0, 37°C); Lacticaseibacillus paracasei [Martel 2010]
- 99 s-1 for sucrose (mutant Q435A, pH 5.0); Schwanniomyces occidentalis [Alvaro-Benito 2010]

kcat/KM:
- 0.029 mM-1 s-1 for sucrose (pH 7.5, 37°C, mutant enzyme D63A); Bombyx mori [Guo 2018]
- 0.032 mM-1 s-1 for sucrose (pH 7.5, 37°C, mutant enzyme E234A); Bombyx mori [Guo 2018]
- 0.04 mM-1 s-1 for inulin (mutant S281I, pH 5.0); Schwanniomyces occidentalis [Alvaro-Benito 2010]
- 0.06 mM-1 s-1 for inulin (mutant Q228V, pH 5.0); Schwanniomyces occidentalis [Alvaro-Benito 2010]
- 0.2 mM-1 s-1 for nystose (mutant Q228V, pH 5.0); Schwanniomyces occidentalis [Alvaro-Benito 2010]
- 0.33 mM-1 s-1 for sucrose (pH 7.9, 30°C, invertase InvA, mutant enzyme R429A); Nostoc sp. PCC 7120 = FACHB-418 [Xie 2018]
- 0.4 mM-1 s-1 for nystose (mutant S281I, pH 5.0); Schwanniomyces occidentalis [Alvaro-Benito 2010]
- 0.5 mM-1 s-1 for inulin (mutant Y462A, pH 5.0); Schwanniomyces occidentalis [Alvaro-Benito 2010]
- 0.517 mM-1 s-1 for sucrose (pH 5.0, 35°C, native invertase INVA); Zymomonas mobilis [Perez de los Santos 2016]
- 0.7 mM-1 s-1 for inulin (mutant Q435A, pH 5.0); Schwanniomyces occidentalis [Alvaro-Benito 2010]
- 0.7 mM-1 s-1 for sucrose (pH 7.9, 30°C, invertase InvA, mutant enzyme R429N); Nostoc sp. PCC 7120 = FACHB-418 [Xie 2018]
- 0.75 mM-1 s-1 for sucrose (37°C, pH 7.5); Leishmania major [Belaz 2015]
- 0.86 mM-1 s-1 for raffinose (37°C, pH 7.5); Leishmania major [Belaz 2015]
- 1.1 mM-1 s-1 for inulin (mutant N142Y, pH 5.0); Schwanniomyces occidentalis [Alvaro-Benito 2010]
- 1.5 mM-1 s-1 for sucrose (mutant S281I, pH 5.0); Schwanniomyces occidentalis [Alvaro-Benito 2010]
- 1.6 mM-1 s-1 for inulin (mutant Q176E, pH 5.0); Schwanniomyces occidentalis [Alvaro-Benito 2010]
- 1.7 mM-1 s-1 for inulin (mutant N254A, pH 5.0); Schwanniomyces occidentalis [Alvaro-Benito 2010]
- 1.77 mM-1 s-1 for sucrose (pH 7.5, 37°C, wild-type enzyme); Bombyx mori [Guo 2018]
- 10.6 mM-1 s-1 for sucrose (mutant N254A, pH 5.0); Schwanniomyces occidentalis [Alvaro-Benito 2010]
- 107 mM-1 s-1 for sucrose (pH 5.0, 35°C, deglycosylated invertase INVA); Zymomonas mobilis [Perez de los Santos 2016]
- 11 mM-1 s-1 for nystose (mutant N142Y, pH 5.0); Schwanniomyces occidentalis [Alvaro-Benito 2010]
- 11 mM-1 s-1 for sucrose (mutant Q435A, pH 5.0); Schwanniomyces occidentalis [Alvaro-Benito 2010]
- 12.6 mM-1 s-1 for sucrose (mutant Q176E, pH 5.0); Schwanniomyces occidentalis [Alvaro-Benito 2010]
- 122 mM-1 s-1 for sucrose (pH 5.5, 40°C, native invertase INVB); Zymomonas mobilis [Perez de los Santos 2016]
- 16.6 mM-1 s-1 for sucrose (wild-type, pH 5.0); Schwanniomyces occidentalis [Alvaro-Benito 2010]
- 160.19 mM-1 s-1 for sucrose (30°C, pH 5.0); Elsholtzia haichowensis [Xu 2015]
- 163.4 mM-1 s-1 for sucrose (30°C, pH 5.0); Elsholtzia haichowensis [Xu 2015]
- 164 mM-1 s-1 for sucrose (pH 5.5, 40°C, deglycosylated invertase INVB); Zymomonas mobilis [Perez de los Santos 2016]
- 18.4 mM-1 s-1 for sucrose (pH 7.7, 30°C, invertase InvB, wild-type enzyme); Nostoc sp. PCC 7120 = FACHB-418 [Xie 2018]
- 2.1 mM-1 s-1 for inulin (wild-type, pH 5.0); Schwanniomyces occidentalis [Alvaro-Benito 2010]
- 2.1 mM-1 s-1 for sucrose (pH 5.7, 37°C); Bifidobacterium adolescentis [Omori 2010]
- 2.4 mM-1 s-1 for stachyose (37°C, pH 7.5); Leishmania major [Belaz 2015]
- 2.7 mM-1 s-1 for nystose (mutant Y462A, pH 5.0); Schwanniomyces occidentalis [Alvaro-Benito 2010]
- 2.9 mM-1 s-1 for sucrose (pH 7.7, 30°C, invertase InvB, mutant enzyme R430N); Nostoc sp. PCC 7120 = FACHB-418 [Xie 2018]
- 20 mM-1 s-1 for nystose (mutant Q435A, pH 5.0); Schwanniomyces occidentalis [Alvaro-Benito 2010]
- 208 mM-1 s-1 for sucrose (pH 5.5, 40°C, invertase INVB expressed in Pichia pastoris under the control of the strong AOX1 promoter); Zymomonas mobilis [Perez de los Santos 2016]
- 21 mM-1 s-1 for nystose (mutant Q176S, pH 5.0); Schwanniomyces occidentalis [Alvaro-Benito 2010]
- 26.8 mM-1 s-1 for sucrose (mutant Q176S, pH 5.0); Schwanniomyces occidentalis [Alvaro-Benito 2010]
- 296 mM-1 s-1 for sucrose (pH 5.0, 35°C, invertase INVA expressed in Pichia pastoris under the control of the strong AOX1 promoter); Zymomonas mobilis [Perez de los Santos 2016]
- 3 mM-1 s-1 for inulin (mutant Q176S, pH 5.0); Schwanniomyces occidentalis [Alvaro-Benito 2010]
- 3 mM-1 s-1 for inulin (pH 5.7, 37°C); Bifidobacterium adolescentis [Omori 2010]
- 3 mM-1 s-1 for sucrose (mutant Q228V, pH 5.0); Schwanniomyces occidentalis [Alvaro-Benito 2010]
- 3.54 mM-1 s-1 for sucrose (pH 7.9, 30°C, invertase InvA, wild-type enzyme); Nostoc sp. PCC 7120 = FACHB-418 [Xie 2018]
- 34.2 mM-1 s-1 for fructosylnystose (pH 5.7, 37°C); Bifidobacterium adolescentis [Omori 2010]
- 35 mM-1 s-1 for sucrose (wild-type, pH 5.0); Schwanniomyces occidentalis [Alvaro-Benito 2010]
- 39.2 mM-1 s-1 for nystose (pH 5.7, 37°C); Bifidobacterium adolescentis [Omori 2010]
- 4.6 mM-1 s-1 for inulin (37°C, pH 7.5); Leishmania major [Belaz 2015]
- 423 mM-1 s-1 for sucrose (30°C, pH 5.0); Elsholtzia haichowensis [Liu 2015]
- 51 mM-1 s-1 for nystose (mutant Q176E, pH 5.0); Schwanniomyces occidentalis [Alvaro-Benito 2010]
- 520000 mM-1 s-1 for sucrose (85°C, pH 6.0); Thermotoga neapolitana [Dipasquale 2009]
- 6 mM-1 s-1 for sucrose (mutant Y462A, pH 5.0); Schwanniomyces occidentalis [Alvaro-Benito 2010]
- 63.2 mM-1 s-1 for 1-kestose (pH 5.7, 37°C); Bifidobacterium adolescentis [Omori 2010]
- 7.5 mM-1 s-1 for nystose (mutant N254A, pH 5.0); Schwanniomyces occidentalis [Alvaro-Benito 2010]
- 81.3 mM-1 s-1 for sucrose (at pH 4.5 and 45°C); uncultured bacterium [Du 2013]
- 83.9 mM-1 s-1 for neokestose (pH 5.7, 37°C); Bifidobacterium adolescentis [Omori 2010]
- 9 mM-1 s-1 for sucrose (mutant N142Y, pH 5.0); Schwanniomyces occidentalis [Alvaro-Benito 2010]
- 99 mM-1 s-1 for sucrose (at pH 4.5 and 50°C); Solanum lycopersicum [Tauzin 2014]

References:
[Nakagawa 1971] Nakagawa, H.; Kawasaki, Y.; Ogura, N.; Takehana, H. Purification and some properties of two types of beta-fructofuranosidase from tomato fruit (1971), Agric. Biol. Chem., 36, 18-26.
[Arruda 1999] Arruda, L.M.O.; Vitolo, M. Characterization of invertase entrapped into calcium alginate beads (1999), Appl. Biochem. Biotechnol., 81, 23-33.
[Nakagawa 1975] Nakagawa, H.; Arao, T.; Matsuzawa, T.; Ito, S.; Ogura, N.; Takehana, H. Comparison of the properties of tomato beta-fructofuranosidase embedded within a polyacrylamide gel and adsorbed on CM-cellulose (1975), Agric. Biol. Chem., 39, 1-5.
[Isla 1988] Isla, M.I.; Vattuone, M.A.; Gutierrez, M.I.; Sampietro, A.R. Acid invertase from Tropaeolum leaves (1988), Phytochemistry, 27, 1993-1998.
[Prado 1985] Prado, F.E.; Vattuone, M.A.; Fleischmacher, O.L.; Sampietro, A.R. Purification and characterization of Ricinus communis invertase (1985), J. Biol. Chem., 260, 4952-4957.
[Bugbee 1984] Bugbee, W.M. Partial purification and properties of an invertase from Pseudomonas fluorescens (1984), Can. J. Microbiol., 30, 1326-1329.
[Workman 1983] Workman, W.E.; Day, D.F. Purification and properties of the beta-fructofuranosidase from Kluyveromyces fragilis (1983), FEBS Lett., 160, 16-20.
[Faye 1981] Faye, L.; Berjonneau, C.; Rollin, P. Studies on beta-fructosidase from radish seedlings. I. Purification and partial characterization (1981), Plant Sci. Lett., 22, 77-87.
[Pressey 1980] Pressey, R.; Avants, J.K. Invertases in oat seedlings (1980), Plant Physiol., 65, 135-140.
[Quiroga 1995] Quiroga, E.N.; Vattuone, M.A.; Sampietro, A.R. Purification and characterization of the invertase from Pycnoporus sanguineus (1995), Biochim. Biophys. Acta, 1251, 75-80.
[Cuezzo de Gines 2000] Cuezzo de Gines, S.; Maldonado, M.C.; Font de Valdez, G. Purification and characterization of invertase from Lactobacillus reuteri CRL 1100 (2000), Curr. Microbiol., 40, 181-184.
[Liebl 1998] Liebl, W.; Brem, D.; Gotschlich, A. Analysis of the gene for beta-fructosidase (invertase, inulinase) of the hyperthermophilic bacterium Thermotoga maritima, and characterization of the enzyme expressed in Escherichia coli (1998), Appl. Microbiol. Biotechnol., 50, 55-64.
[Tang 1996] Tang, X.; Ruffner, H.P.; Scholes, J.D.; Rolfe, S.A. Purification and characterisation of soluble invertases from leaves of Arabidopsis thaliana (1996), Planta, 198, 17-23.
[Obenland 1993] Obenland, D.M.; Simmen, U.; Boller, T.; Wiemken, A. Purification and characterization of three soluble invertases from barley (Hordeum vulgare L.) leaves (1993), Plant Physiol., 101, 1331-1339.
[Miller 1994] Miller, W.B.; Ranwala, A.P. Characterization and localization of three soluble invertase forms from Lilium longiflorum flower buds (1994), Physiol. Plant., 92, 247-253.
[Batta 1991] Batta, S.K.; Singh, J.; Sharma, K.P.; Singh, R. Kinetic properties and inhibition of soluble acid invertase from sugarcane juice (1991), Plant Physiol. Biochem., 29, 415-419.
[De la Vega 1991] De la Vega, M.G.; Cejudo, F.J.; Paneque, A. Purification and properties of an extracellular invertase from Azotobacter chroococcum (1991), Enzyme Microb. Technol., 13, 267-271.
[Nadkarni 1993] Nadkarni, M.A.; Pandey, V.N.; Pradhan, D.S. An invertase with unusual properties secreted by sucrose-grown cells of Corynebacterium murisepticum (1993), Indian J. Biochem. Biophys., 30, 156-159.
[De Rezende 1999] De Rezende, S.T.; Felix, C.R. Production and characterization of raffinose-hydrolysing and invertase activities of Aspergillus fumigatus (1999), Folia Microbiol. (Praha), 44, 191-195.
[Ait-Abdelkader 2000] Ait-Abdelkader, N.; De Caro, A.; Guzzo, J.; Michel, G.P.F.; Baratti, J.C. The intracellular sucrase (SacA) of Zymomonas mobilis is not involved in sucrose assimilation (2000), Biotechnol. Lett., 22, 461-467.
[Win 2004] Win, T.T.; Isono, N.; Kusnadi, Y.; Watanabe, K.; Obae, K.; Ito, H.; Matsui, H. Enzymatic synthesis of two novel non-reducing oligosaccharides using transfructosylation activity with beta-fructofuranosidase from Arthrobacter globiformis (2004), Biotechnol. Lett., 26, 499-503.
[Sanjay 2005] Sanjay, G.; Sugunan, S. Enhanced pH and thermal stabilities of invertase immobilized on montmorillonite K-10 (2005), Food Chem., 94, 573-579.
[Wang 2005] Wang, L.T.; Wang, A.Y.; Hsieh, C.W.; Chen, C.Y.; Sung, H.Y. Vacuolar invertases in sweet potato: molecular cloning, characterization, and analysis of gene expression (2005), J. Agric. Food Chem., 53, 3672-3678.
[Guimaraes 2007] Guimaraes, L.H.; Terenzi, H.F.; Polizeli, M.d.; Jorge, J.A. Production and characterization of a thermostable extracellular beta-D-fructofuranosidase produced by Aspergillus ochraceus with agroindustrial residues as carbon sources (2007), Enzyme Microb. Technol., 42, 52-57.
[Yoshikawa 2007] Yoshikawa, J.; Amachi, S.; Shinoyama, H.; Fujii, T. Purification and some properties of beta-fructofuranosidase I formed by Aureobasidium pullulans DSM 2404 (2007), J. Biosci. Bioeng., 103, 491-493.
[Alvaro-Benito 2007] Alvaro-Benito, M.; de Abreu, M.; Fernandez-Arrojo, L.; Plou, F.J.; Jimenez-Barbero, J.; Ballesteros, A.; Polaina, J.; Fernandez-Lobato, M. Characterization of a beta-fructofuranosidase from Schwanniomyces occidentalis with transfructosylating activity yielding the prebiotic 6-kestose (2007), J. Biotechnol., 132, 75-81.
[Linde 2009] Linde, D.; Macias, I.; Fernandez-Arrojo, L.; Plou, F.J.; Jimenez, A.; Fernandez-Lobato, M. Molecular and biochemical characterization of a beta-fructofuranosidase from Xanthophyllomyces dendrorhous (2009), Appl. Environ. Microbiol., 75, 1065-1073.
[Chaouachi 2008] Chaouachi, M.; El Malki, R.; Berard, A.; Romaniuk, M.; Laval, V.; Brunel, D.; Bertheau, Y. Development of a real-time PCR method for the differential detection and quantification of four solanaceae in GMO analysis: potato (Solanum tuberosum), tomato (Solanum lycopersicum), eggplant (Solanum melongena), and pepper (Capsicum annuum) (2008), J. Agric. Food Chem., 56, 1818-1828.
[Vallejo-Becerra 2008] Vallejo-Becerra, V.; Vasquez-Bahena, J.M.; Santiago-Hernandez, J.A.; Hidalgo-Lara, M.E. Immobilization of the recombinant invertase INVB from Zymomonas mobilis on Nylon-6 (2008), J. Ind. Microbiol. Biotechnol., 35, 1289-1295.
[Chen 2009] Chen, T.H.; Huang, Y.C.; Yang, C.S.; Yang, C.C.; Wang, A.Y.; Sung, H.Y. Insights into the catalytic properties of bamboo vacuolar invertase through mutational analysis of active site residues (2009), Phytochemistry, 70, 25-31.
[Altenbach 2009] Altenbach, D.; Rudino-Pinera, E.; Olvera, C.; Boller, T.; Wiemken, A.; Ritsema, T. An acceptor-substrate binding site determining glycosyl transfer emerges from mutant analysis of a plant vacuolar invertase and a fructosyltransferase (2009), Plant Mol. Biol., 69, 47-56.
[Hussain 2009] Hussain, A.; Rashid, M.H.; Perveen, R.; Ashraf, M. Purification, kinetic and thermodynamic characterization of soluble acid invertase from sugarcane (Saccharum officinarum L.) (2009), Plant Physiol. Biochem., 47, 188-194.
[Gangadhara 2008] Gangadhara, A.R.; Ramesh Kumar, P.; Prakash, V. Influence of polyols on the stability and kinetic parameters of invertase from Candida utilis: correlation with the conformational stability and activity (2008), Protein J., 27, 440-449.
[Omori 2010] Omori, T.; Ueno, K.; Muramatsu, K.; Kikuchi, M.; Onodera, S.; Shiomi, N. Characterization of recombinant beta-fructofuranosidase from Bifidobacterium adolescentis G1 (2010), Chem. Cent. J., 4, 09.
[Dipasquale 2009] Dipasquale, L.; Gambacorta, A.; Siciliano, R.A.; Mazzeo, M.F.; Lama, L. Purification and biochemical characterization of a native invertase from the hydrogen-producing Thermotoga neapolitana (DSM 4359) (2009), Extremophiles, 13, 345-354.
[Alvaro-Benito 2010] Alvaro-Benito, M.; Polo, A.; Gonzalez, B.; Fernandez-Lobato, M.; Sanz-Aparicio, J. Structural and kinetic analysis of Schwanniomyces occidentalis invertase reveals a new oligomerization pattern and the role of its supplementary domain in substrate binding (2010), J. Biol. Chem., 285, 13930-13941.
[Lafraya 2011] Lafraya, A.; Sanz-Aparicio, J.; Polaina, J.; Marin-Navarro, J. Fructo-oligosaccharide synthesis by mutant versions of Saccharomyces cerevisiae invertase (2011), Appl. Environ. Microbiol., 77, 6148-6157.
[Martel 2010] Martel, C.M.; Warrilow, A.G.; Jackson, C.J.; Mullins, J.G.; Togawa, R.C.; Parker, J.E.; Morris, M.S.; Donnison, I.S.; Kelly, D.E.; Kelly, S.L. Expression, purification and use of the soluble domain of Lactobacillus paracasei beta-fructosidase to optimise production of bioethanol from grass fructans (2010), Biores. Technol., 101, 4395-4402.
[Raj 2011] Raj, L.; Chauhan, G.S.; Azmi, W.; Ahn, J.H.; Manuel, J. Kinetics study of invertase covalently linked to a new functional nanogel (2011), Biores. Technol., 102, 2177-2184.
[Cadena 2011] Cadena, P.G.; Wiggers, F.N.; Silva, R.A.; Lima Filho, J.L.; Pimentel, M.C. Kinetics and bioreactor studies of immobilized invertase on polyurethane rigid adhesive foam (2011), Biores. Technol., 102, 513-518.
[Tauzin 2014] Tauzin, A.S.; Sulzenbacher, G.; Lafond, M.; Desseaux, V.; Reca, I.B.; Perrier, J.; Bellincampi, D.; Fourquet, P.; Leveque, C.; Giardina, T. Functional characterization of a vacuolar invertase from Solanum lycopersicum: post-translational regulation by N-glycosylation and a proteinaceous inhibitor (2014), Biochimie, 101, 39-49.
[Du 2013] Du, L.; Pang, H.; Wang, Z.; Lu, J.; Wei, Y.; Huang, R. Characterization of an invertase with pH tolerance and truncation of its N-terminal to shift optimum activity toward neutral pH (2013), PLoS ONE, 8, e62306.
[Liu 2015] Liu, C.; Xu, Z.; Cai, S.; Zhang, L.; Xiong, Z. cDNA cloning, heterologous expression and characterization of a cell wall invertase from copper tolerant population of Elsholtzia haichowensis (2015), Biologia, 70, 1063-1069 .
[Belaz 2015] Belaz, S.; Rattier, T.; Lafite, P.; Moreau, P.; Routier, F.H.; Robert-Gangneux, F.; Gangneux, J.P.; Daniellou, R. Identification, biochemical characterization, and in-vivo expression of the intracellular invertase BfrA from the pathogenic parasite Leishmania major (2015), Carbohydr. Res., 415, 31-38 .
[Perez de los Santos 2016] Perez de los Santos, A.I.; Cayetano-Cruz, M.; Gutierrez-Anton, M.; Santiago-Hernandez, A.; Plascencia-Espinosa, M.; Farres, A.; Hidalgo-Lara, M.E. Improvement of catalytical properties of two invertases highly tolerant to sucrose after expression in Pichia pastoris. Effect of glycosylation on enzyme properties (2016), Enzyme Microb. Technol., 83, 48-56 .
[Xie 2018] Xie, J.; Hu, H.X.; Cai, K.; Xia, L.Y.; Yang, F.; Jiang, Y.L.; Chen, Y.; Zhou, C.Z. Structural and enzymatic analyses of Anabaena heterocyst-specific alkaline invertase InvB (2018), FEBS Lett., 592, 1589-1601 .
[Yuivar 2017] Yuivar, Y.; Barahona, S.; Alcaino, J.; Cifuentes, V.; Baeza, M. Biochemical and thermodynamical characterization of glucose oxidase, invertase, and alkaline phosphatase secreted by antarctic yeasts (2017), Front. Mol. Biosci., 4, 86 .
[Guo 2018] Guo, P.C.; Wang, Q.; Wang, Z.; Dong, Z.; He, H.; Zhao, P. Biochemical characterization and functional analysis of invertase Bmsuc1 from silkworm, Bombyx mori (2018), Int. J. Biol. Macromol., 107, 2334-2341 .
[Li 2017b] Li, R.; Li, J.; Liao, X.; Wang, Y. Purification and characterisation of soluble acid invertase from mango fruits (2017), Int. J. Food Sci. Technol., 52, 906-915 .
[Lincoln 2017] Lincoln, L.; More, S.S. Bacterial invertases Occurrence, production, biochemical characterization, and significance of transfructosylation (2017), J. Basic Microbiol., 57, 803-813 .
[de Almeida 2018a] de Almeida, M.; Guimaraes, V.; Falkoski, D.; de Camargo, B.; Fontes-Santana, G.; Maitan-Alfenas, G.; de Rezende, S. Purification and characterization of an invertase and a transfructosylase from Aspergillus terreus (2018), J. Food Biochem., 42, e12551.
[Soares 2019] Soares, A.; Augusto, P.; Leite Junior, B.; Nogueira, C.; Vieira, Ã.; de Barros, F.; Stringheta, P.; Ramos, A. Ultrasound assisted enzymatic hydrolysis of sucrose catalyzed by invertase Investigation on substrate, enzyme and kinetics parameters (2019), LWT-Food Sci. Technol., 107, 164-170 .
[Xu 2015] Xu, Z.; Liu, C.; Cai, S.; Zhang, L.; Xiong, Z. Heterologous expression and comparative characterization of vacuolar invertases from Cu-tolerant and non-tolerant populations of Elsholtzia haichowensis (2015), Plant Cell Rep., 34, 1781-1790 .
[Nadeem 2015] Nadeem, H.; Rashid, M.; Siddique, M.; Azeem, F.; Muzammil, S.; Javed, M.; Ali, M.; Rasul, I.; Riaz, M. Microbial invertases A review on kinetics, thermodynamics, physiochemical properties (2015), Process Biochem., 50, 1202-1210 .
[de Almeida 2018b] de Almeida, M.; Guimaraes, V.; Falkoski, D.; de Camargo, B.; Fontes-Santana, G.; Maitan-Alfenas, G.; de Rezende, S. Purification and characterization of an invertase and a transfructosylase from Aspergillus terreus (2018), J. Food Biochem., 42, e12551 .